A drug

Properties
- Formula: C5H4N4O
- Exact mass: 136.0385
- Mol weight: 136.11

Efficacy
- Gout suppressant, Uric acid biosynthesis inhibitor, Xanthine oxidase inhibitor

Diseases
- Primary or secondary gout

Targets
- XDH

Pathways of the targets
- Purine metabolism (hsa00230)
- Peroxisome (hsa04146)

Interactions
- CYP inhibition: CYP1A2

Class
- Cardiovascular agent
- DG01503  Xanthine dehydrogenase inhibitor
- Musculo-skeletal system agent
- DG03130  Xanthin oxidase inhibitor
- Metabolizing enzyme inhibitor
- DG01634  CYP1A2 inhibitor

This drug is Allopurinol (JP19/USP/INN).
KEGG drug D00224
Also called: Zyloprim (TN)

Products
- ALLOPURINOL (A-S Medication Solutions), ALLOPURINOL (A-S Medication Solutions), ALLOPURINOL (A-S Medication Solutions), ALLOPURINOL (A-S Medication Solutions), ALLOPURINOL (A-S Medication Solutions), ALLOPURINOL (A-S Medication Solutions), ALLOPURINOL (A-S Medication Solutions), ALLOPURINOL (A-S Medication Solutions), ALLOPURINOL (A-S Medication Solutions), ALLOPURINOL (A-S Medication Solutions), ALLOPURINOL (A-S Medication Solutions), ALLOPURINOL (A-S Medication Solutions), ALLOPURINOL (A-S Medication Solutions), ALLOPURINOL (A-S Medication Solutions), ALLOPURINOL (A-S Medication Solutions), ALLOPURINOL (Accord Healthcare), ALLOPURINOL (Advanced Rx Pharmacy of Tennessee), ALLOPURINOL (Advanced Rx Pharmacy of Tennessee), ALLOPURINOL (Advanced Rx of Tennessee), ALLOPURINOL (American Health Packaging), ALLOPURINOL (Aphena Pharma Solutions - Tennessee), ALLOPURINOL (Aphena Pharma Solutions - Tennessee), ALLOPURINOL (Aphena Pharma Solutions - Tennessee), ALLOPURINOL (Aphena Pharma Solutions - Tennessee), ALLOPURINOL (Aphena Pharma Solutions - Tennessee), ALLOPURINOL (Aphena Pharma Solutions - Tennessee), ALLOPURINOL (Aphena Pharma Solutions - Tennessee), ALLOPURINOL (Aphena Pharma Solutions - Tennessee), ALLOPURINOL (Aphena Pharma Solutions - Tennessee), ALLOPURINOL (Aphena Pharma Solutions - Tennessee), ALLOPURINOL (Aurobindo Pharma Limited), ALLOPURINOL (Bryant Ranch Prepack), ALLOPURINOL (Bryant Ranch Prepack), ALLOPURINOL (Bryant Ranch Prepack), ALLOPURINOL (Bryant Ranch Prepack), ALLOPURINOL (Bryant Ranch Prepack), ALLOPURINOL (Bryant Ranch Prepack), ALLOPURINOL (Bryant Ranch Prepack), ALLOPURINOL (Bryant Ranch Prepack), ALLOPURINOL (Bryant Ranch Prepack), ALLOPURINOL (Bryant Ranch Prepack), ALLOPURINOL (Bryant Ranch Prepack), ALLOPURINOL (Bryant Ranch Prepack), ALLOPURINOL (Bryant Ranch Prepack), ALLOPURINOL (Bryant Ranch Prepack), ALLOPURINOL (Bryant Ranch Prepack), ALLOPURINOL (Bryant Ranch Prepack), ALLOPURINOL (Bryant Ranch Prepack), ALLOPURINOL (Bryant Ranch Prepack), ALLOPURINOL (Camber Pharmaceuticals), ALLOPURINOL (Cardinal Health 107), ALLOPURINOL (Cardinal Health 107), ALLOPURINOL (Cardinal Health 107), ALLOPURINOL (Chartwell RX), ALLOPURINOL (Coupler LLC), ALLOPURINOL (Coupler LLC), ALLOPURINOL (Coupler LLC), ALLOPURINOL (Coupler LLC), ALLOPURINOL (Direct_Rx), ALLOPURINOL (Direct_Rx), ALLOPURINOL (Direct_Rx), ALLOPURINOL (Dr. Reddy's Laboratories Limited), ALLOPURINOL (Florida Pharmaceutical Products), ALLOPURINOL (Harman Finochem Limited), ALLOPURINOL (Heritage Pharmaceuticals Inc. d/b/a Avet Pharmaceuticals), ALLOPURINOL (Indoco Remedies Limited), ALLOPURINOL (Leading Pharma), ALLOPURINOL (Major Pharmaceuticals), ALLOPURINOL (Major Pharmaceuticals), ALLOPURINOL (Mylan Institutional), ALLOPURINOL (Mylan Pharmaceuticals), ALLOPURINOL (NCS HealthCare of KY), ALLOPURINOL (NorthStar RxLLC), ALLOPURINOL (Northwind Health Company), ALLOPURINOL (Northwind Health Company), ALLOPURINOL (Northwind Health Company), ALLOPURINOL (Northwind Health Company), ALLOPURINOL (Northwind Health Company), ALLOPURINOL (Northwind Health Company), ALLOPURINOL (Northwind Health Company), ALLOPURINOL (NuCare Pharmaceuticals), ALLOPURINOL (NuCare Pharmaceuticals), ALLOPURINOL (NuCare Pharmaceuticals), ALLOPURINOL (NuCare Pharmaceuticals), ALLOPURINOL (NuCare Pharmaceuticals), ALLOPURINOL (NuCare Pharmaceuticals), ALLOPURINOL (PD-Rx Pharmaceuticals), ALLOPURINOL (PD-Rx Pharmaceuticals), ALLOPURINOL (PD-Rx Pharmaceuticals), ALLOPURINOL (PD-Rx Pharmaceuticals), ALLOPURINOL (Par Health USA), ALLOPURINOL (Preferred Pharmaceuticals), ALLOPURINOL (Preferred Pharmaceuticals), ALLOPURINOL (Preferred Pharmaceuticals), ALLOPURINOL (Preferred Pharmaceuticals), ALLOPURINOL (Preferred Pharmaceuticals), ALLOPURINOL (Preferred Pharmaceuticals), ALLOPURINOL (Preferred Pharmaceuticals), ALLOPURINOL (Preferred Pharmaceuticals), ALLOPURINOL (Preferred Pharmaceuticals), ALLOPURINOL (Proficient Rx LP), ALLOPURINOL (Proficient Rx LP), ALLOPURINOL (Proficient Rx LP), ALLOPURINOL (REMEDYREPACK), ALLOPURINOL (REMEDYREPACK), ALLOPURINOL (REMEDYREPACK), ALLOPURINOL (REMEDYREPACK), ALLOPURINOL (REMEDYREPACK), ALLOPURINOL (REMEDYREPACK), ALLOPURINOL (REMEDYREPACK), ALLOPURINOL (Redpharm Drug), ALLOPURINOL (Rising Pharma Holdings), ALLOPURINOL (ST. MARY'S MEDICAL PARK PHARMACY), ALLOPURINOL (ST. MARY'S MEDICAL PARK PHARMACY), ALLOPURINOL (ST. MARY'S MEDICAL PARK PHARMACY), ALLOPURINOL (ST. MARY'S MEDICAL PARK PHARMACY), ALLOPURINOL (Safecor Health), ALLOPURINOL (Sun Pharmaceutical Industries), ALLOPURINOL (Unichem Pharmaceuticals (USA)), ALLOPURINOL (XLCare Pharmaceuticals), ALLOPURINOL (Zydus Lifesciences Limited), ALLOPURINOL (Zydus Pharmaceuticals (USA))

Classification
- Anatomical Therapeutic Chemical (ATC) classification > M MUSCULO-SKELETAL SYSTEM > M04 ANTIGOUT PREPARATIONS > M04A ANTIGOUT PREPARATIONS > M04AA Preparations inhibiting uric acid production > M04AA01 Allopurinol
- USP drug classification > Antigout Agents > Allopurinol
- USP drug classification > Antineoplastics > Antineoplastic Adjuncts/Mitigators > Allopurinol
- Therapeutic category of drugs in Japan > 3  Agents affecting metabolism > 39  Other agents affecting metabolism > 394  Gout preparations > 3943  Allopurinols
- Drug groups > Cardiovascular agent > DG01503  Xanthine dehydrogenase inhibitor > DG00779  Allopurinol
- Drug groups > Musculo-skeletal system agent > DG03130  Xanthin oxidase inhibitor > DG00779  Allopurinol
- Drug groups > Metabolizing enzyme inhibitor > DG01634  CYP1A2 inhibitor > DG00779  Allopurinol
- Target-based classification of drugs > Enzymes > Oxidoreductases (EC1) > Xanthine dehydrogenase/oxidase > XDH
- Drugs listed in the Japanese Pharmacopoeia > Chemicals
- Drug metabolizing enzymes and transporters [br08309.html] > Drug metabolizing enzymes

Comment
- Therapeutic category: 3943
- ATC code: M04AA01
- Chemical structure group: DG00779
- Product (DG00779): D00224<JP/US> D07564<US>

Cross-references
- CAS: 315-30-0
- PubChem: 7847291
- ChEBI: 40279
- LigandBox: D00224
- J-GLOBAL: J2.034F
